Organism: Homo sapiens

Regulation collected from pathway and interaction resources:
Signalling regulators without a cited paper, each activates [this complex]: DCLRE1C+PRKDC+XRCC5+XRCC6 [KEGG-MEDICUS]

Intercellular roles and location: intracellular

Target: POLM+PRKDC+XRCC5+XRCC6
Identifier: complex of P12956_P13010_P78527_Q9NP87